Pathway: tricarboxylic acid cycle
Organism: Rhodospirillum rubrum (strain ATCC 11170 / ATH 1.1.1 / DSM 467 / LMG 4362 / NCIMB 8255 / S1)

Class: Carbohydrate metabolism

Sub-pathway: succinate from succinyl-CoA (ligase route)
Step 1 of 1: Succinate--CoA ligase [ADP-forming] subunit beta, gene sucC (Rru_A1211), UniProt Q2RV33, EC 6.2.1.5
  succinyl-CoA + ADP + phosphate => succinate + ATP + CoA [RHEA:17661]
  succinyl-CoA + GDP + phosphate => GTP + succinate + CoA [RHEA:22120]
  Cofactors: Mg(2+)
  Function: Succinyl-CoA synthetase functions in the citric acid cycle (TCA), coupling the hydrolysis of succinyl-CoA to the synthesis of either ATP or GTP and thus represents the only step of substrate-level phosphorylation in the TCA. The beta subunit provides nucleotide specificity of the enzyme and binds the substrate succinate, while the binding sites for coenzyme A and phosphate are found in the alpha subunit.
  Evidence for the pathway: by sequence model
